Inflammation mediated by chemokine and cytokine signaling pathway

Organism: multiple species (generic pathway)
Source: PANTHER Pathway P00031

Outcomes:
- Cell Adhesion Cell Shape Change Chemotaxis Degranulation: positive regulators: SrcPTK {active}
- Secretion of New Cytokines and Chemokines: positive regulators: pro-inflammatory anti-apoptotic genes (RNA)

Upon binding to a family of G-protein coupled seven-transmembrane receptors, chemokines (chemotactic cytokines) control and direct trafficking and migration of immune cells. This pathway illustrates chemokine-induced adhesion and migration of leukocytes resuling in the infiltration to the tissue and transcriptional activation enablingrecruitment of more leukocytes. Thus inhibiting specific chemokines and receptors could prevent the excessive recruitment of leukocytes to sites of inflammation.
Medline=11905818
Medline=12049209
PMID: 11905818
PMID: 12049209

Steps (the source gives no order; links and order are inferred where one step's product is used by another):

(1) State transition
JAK => JAK {active}
Compartment: cytoplasm
Inhibited by: SOCS
Where:
  JAK: family of Homo sapiens JAK2; Bos taurus JAK2; Macaca mulatta JAK2; Monodelphis domestica JAK2; Mus musculus Tyk2, Jak2; Pan troglodytes JAK2; Rattus norvegicus Jak2, Tyk2
  SOCS: family of Homo sapiens SOCS4, SOCS5, SOCS7, SOCS6; Bos taurus SOCS7, SOCS4, SOCS5; Gallus gallus SOCS6; Macaca mulatta SOCS5, SOCS6; Monodelphis domestica SOCS5; Mus musculus Socs7, Socs5, Socs6; Pan troglodytes SOCS4, SOCS6, SOCS5; Rattus norvegicus Socs6, Cish, Socs7, Socs5
Next: step 3, step 48

(2) Heterodimer association
Cytokine receptor [cytoplasm] + IL2 => Complex (Cytokine receptor/IL2) [cytoplasm]
Where:
  Cytokine receptor: family of Homo sapiens IFNAR1; Bos taurus IFNAR1; Macaca mulatta IFNAR1; Mus musculus Ifngr1, Il10rb, Ifngr2, Ifnar1; Pan troglodytes IFNAR1
  IL2: family of Homo sapiens IL2; Macaca mulatta IL2; Mus musculus Il5, Il15, Il18, Il13, Il36a, Il12a, Il1b, Il6, Il2; Pan troglodytes IL2; Rattus norvegicus Il2, Lta
  Complex (Cytokine receptor/IL2) = complex of IL2, Cytokine receptor {active}
Next: step 3

(3) Heterodimer association
Complex (Cytokine receptor/IL2) + JAK {active} + STAT => Complex (Cytokine receptor/IL2/ STAT/JAK/ JAK)
Compartment: cytoplasm
Catalysed by: JAK {active}
Where:
  STAT: family of Homo sapiens STAT3; Bos taurus STAT3; Canis lupus familiaris STAT3; Gallus gallus STAT3; Macaca mulatta STAT3; Monodelphis domestica F7BYN4; Mus musculus Stat6, Stat1, Stat3; Pan troglodytes STAT3; Rattus norvegicus Stat3
  Complex (Cytokine receptor/IL2/ STAT/JAK/ JAK) = complex of 2 JAK {active}, IL2, STAT {active}, Cytokine receptor {active}
Next: step 4

(4) Dissociation
Complex (Cytokine receptor/IL2/ STAT/JAK/ JAK) => Complex (Cytokine receptor/JAK/ JAK/IL2) + 2 STAT {active}
Compartment: cytoplasm
Where:
  Complex (Cytokine receptor/JAK/ JAK/IL2) = complex of IL2, 2 JAK {active}, Cytokine receptor {active}
  STAT {active} (as a complex) = complex of STAT {active}
Next: step 51, step 5

(5) Heterodimer association
Shc + Grb + Sos => Complex (Shc/Sos/ Grb)
Compartment: cytoplasm
Catalysed by: Complex (Cytokine receptor/JAK/ JAK/IL2)
Where:
  Shc: family of Homo sapiens SHC1; Bos taurus SHC1; Macaca mulatta SHC1; Mus musculus Shc1; Pan troglodytes SHC1; Rattus norvegicus Shc1
  Grb: family of Homo sapiens GRAP; Danio rerio grb2a; Mus musculus Grap2; Rattus norvegicus Grap
  Sos: family of Homo sapiens SOS1; Bos taurus SOS1; Canis lupus familiaris SOS1; Monodelphis domestica A0A5F8GMH3; Mus musculus Sos1; Ornithorhynchus anatinus SOS1; Pan troglodytes SOS1; Rattus norvegicus Sos1
  Complex (Shc/Sos/ Grb) = complex of Grb {active}, Shc {active}, Sos {active}
Next: step 6

(6) State transition
Ras => Ras {active}
Compartment: cytoplasm
Catalysed by: Complex (Shc/Sos/ Grb)
Where:
  Ras: family of Homo sapiens KRAS, RRAS, NRAS; Bos taurus NRAS; Canis lupus familiaris RRAS; Drosophila melanogaster Ras64B; Macaca mulatta RRAS; Neurospora crassa OR74A ras-1; Pan troglodytes RRAS2, NRAS, RRAS, KRAS; Rattus norvegicus Rras, Nras
Next: step 35, step 7, step 13

(7) State transition
Raf-1 => Raf-1 {active}
Compartment: cytoplasm
Catalysed by: Ras {active}
Where:
  Raf-1: family of Homo sapiens RAF1, ARAF; Bos taurus BRAF; Canis lupus familiaris RAF1, ARAF; Danio rerio braf; Drosophila melanogaster Raf; Gallus gallus BRAF, RAF1; Macaca mulatta RAF1, ARAF; Monodelphis domestica F7BRK5; Mus musculus Raf1, Araf; Pan troglodytes RAF1; Rattus norvegicus Raf1, Araf
Next: step 8

(8) State transition
MEK => MEK {active}
Compartment: cytoplasm
Catalysed by: Raf-1 {active}
Where:
  MEK: family of Drosophila melanogaster Tak1; Gallus gallus MAP3K7; Macaca mulatta MAP3K4; Mus musculus Map3k4; Rattus norvegicus Map3k4
Next: step 9

(9) State transition
MAPK => MAPK {active}
Compartment: cytoplasm
Catalysed by: MEK {active}
Where:
  MAPK: family of Homo sapiens MAPK1, MAPK3; Arabidopsis thaliana MPK1, MPK4, MPK6, MPK11, MPK7, MPK2, MPK14, MPK13, MPK3, MPK10; Aspergillus nidulans FGSC A4 mpkB; Bos taurus MAPK3; Caenorhabditis elegans mpk-1; Candida albicans SC5314 CEK1; Canis lupus familiaris MAPK1, A0A8I3NHW4; Chlamydomonas reinhardtii CHLRE_01g010000v5; Danio rerio mapk1, mapk3; Macaca mulatta MAPK1, MAPK3; Monodelphis domestica F7E823, MAPK1, MAPK3; Mus musculus Mapk3, Mapk1; Mycosarcoma maydis UMAG_03305; Neurospora crassa OR74A mak-2; Oryza sativa Japonica Group MPK5, MPK4, MPK1, MPK3; Pan troglodytes MAPK3, MAPK1; Parastagonospora nodorum SN15 A0A7U2HYS4; Rattus norvegicus Mapk1, Mapk3; Saccharomyces cerevisiae S288C FUS3, KSS1; Schizosaccharomyces pombe 972h- spk1; Sclerotinia sclerotiorum 1980 UF-70 SS1G_11866
Next: step 10

(10) State transition
AP-1 => AP-1 {active}
Compartment: nucleus
Catalysed by: MAPK {active} [cytoplasm]
Where:
  AP-1: family of Homo sapiens JUN, JUNB, JUND; Bos taurus JUN, JUNB; Canis lupus familiaris JUNB; Danio rerio junbb; Drosophila melanogaster Jra; Gallus gallus JUN; Macaca mulatta JUNB; Mus musculus Jund, Junb, Jun; Pan troglodytes JUNB; Rattus norvegicus Jun, Junb

(11) Heterodimer association
Complex (CHKR/Galphai/ q/GDP/ Gbetagamma) [cytoplasm] + CHK => Complex (CHKR/CHK/ Galphai/q/ GDP/Gbetagamma) [cytoplasm]
Where:
  Complex (CHKR/Galphai/ q/GDP/ Gbetagamma) = complex of Gbetagamma, CHKR, GDP, Galphai/q
  Gbetagamma: family of Homo sapiens GNG5, GNG10, GNG7, GNB3, GNG8, GNG4, GNG2, GNG12, GNG3; Bos taurus GNG2, GNG5, GNB3, GNG10, GNG12, GNG8, GNG4, GNG7, GNG3; Canis lupus familiaris LOC119877015, A0A8I3PWP4, GNG3, GNG8; Danio rerio gng3; Drosophila melanogaster Ggamma1; Gallus gallus GNG5; Macaca mulatta GNG2, GNG5, GNG12, GNG4, GNG7, GNB3; Monodelphis domestica GNG4, A0A5F8GE23, GNB3, GNG8, GNG12, GNG3; Mus musculus Gng12, Gng4, Gng10, Gng2, Gnb3, Gng7, Gng8, Gng3, Gng5; Ornithorhynchus anatinus GNG7, GNG5, GNG2, GNG4; Pan troglodytes GNG10, GNG4, GNG3, GNB3, GNG5, GNG12; Rattus norvegicus Gng3, Gng5, Gng7, Gng12, Gng8, Gnb3; Xenopus tropicalis gng3, gng2
  CHKR: family of Homo sapiens CCR9, CXCR2, CCRL2, CXCR1, CCR5, FPR3, CXCR6, CXCR4, CCR10, FPR1, CXCR3, CX3CR1, CCR2, CCR1, CCR6, CXCR5, CCR4, LTB4R2, C5AR1, XCR1, CCR3, CCR8, CCR7; Bos taurus LTB4R2, CCR7, CXCR1, CCR10, CCR4, CXCR4, CCR3; Canis lupus familiaris CCR4, CCR7, CCR10, CXCR4, CXCR2; Danio rerio cxcr4a, cxcr4b; Gallus gallus CXCR4; Macaca mulatta XCR1, LTB4R2, CCR1, CCR9, CXCR4, CX3CR1, CCR10, CXCR3, CCR3, CXCR5, CCR7, CCR2, CCR8, FPR3, CCR6, CXCR2, C5AR1, CXCR6, CCR4, CXCR1, CCRL2, FPR1; Mus musculus Fpr1, Ccr1, Fpr-rs7, Ccr3, Ccr8, Fpr-rs4, Ccr5, Ccr1l1, Cxcr5, Cxcr1, C5ar1, Fpr3, Cx3cr1, Cxcr6, Ccr6, Cxcr2, Ccr9, Fpr2, Fpr-rs3, Ccr7, Fpr-rs6, Xcr1, Ccr2, Ccr4, Cxcr3, Ltb4r2, Cxcr4, Ptafr, C3ar1; Pan troglodytes CCR2, CXCR2, CCR10, CCR9, CCR7, CXCR6, FPR1, LTB4R2, FPR3, CXCR1, CCR4, CCRL2, CXCR4, CCR5, CXCR5, C5AR1, CX3CR1, CCR3, XCR1; Rattus norvegicus Ccr9, Fpr2l1, Ccr5, Fpr2l3, Cxcr4, Ptafr, C3ar1, Cx3cr1, Cxcr2, Cxcr3, Ccr8, Ltb4r2, Ccr4, Ccr2, Ccr3, Ccr7, Cxcr5; Xenopus tropicalis cxcr4
  Galphai/q: family of Homo sapiens GNA14, GNA15, GNA11, GNAQ, GNAI3, GNAI1, GNAO1; Aspergillus nidulans FGSC A4 fadA; Bos taurus GNAI1, GNAQ, GNA15, GNA11, GNA14; Danio rerio gnai1, gna11b, gnaia, gnai3, gnaq; Gallus gallus RCJMB04_23b22, GNAI1; Macaca mulatta GNAI3, GNAO1, GNA11, GNA14; Monodelphis domestica LOC100011567, LOC100011605, GNAI1, GNA11; Mus musculus Gna11, Gna14, Gna15, Gnai1, Gnao1, Gnai3, Gnaq; Neurospora crassa OR74A gna-1; Pan troglodytes GNAI3, GNAQ, GNA14, GNAO1; Parastagonospora nodorum SN15 A0A7U2FDK0; Rattus norvegicus Gna15, Gnai3, Gnaq, Gna11, Gnao1, Gna14; Sclerotinia sclerotiorum 1980 UF-70 SS1G_12343
  CHK: family of Homo sapiens CCL11, CCL5, CX3CL1, CXCL10, CCL4L1, CCL7, CCL3L1, CCL2, CXCL8, CCL18, CCL13, PF4, CCL22, CCL8, CCL3, CCL4, PF4V1, CCL20, CCL27, CCL21, CCL26; Bos taurus CCL8, CCL2, CCL11, CCL20, CXCL8, CCL5, CXCL10; Canis lupus familiaris CCL7, CXCL8; Gallus gallus CCL4, CCL20; Macaca mulatta CCL21, CCL5, CXCL8, CCL7, CCL18, CCL27, CXCL10, CCL2, CCL8, LOC114673087, CCL13; Mus musculus Ccl4, Ccl22, Ccl21b, Ccl12, Ccl21a, Cxcl10, Ccl7, Ccl5, Ccl2, Ccl11, Pf4, Ccl8, Ccl3, Ccl20; Pan troglodytes CCL26, CXCL8, PF4, CCL3, CCL22, CCL20, CCL8, CCL27, CCL7, PF4V1, CXCL10, CX3CL1, CCL4, CCL21; Rattus norvegicus Pf4, Ccl3, Ccl20, Cxcl10, Ccl5, Ccl2, Ccl11, Ccl4, Ccl7, Cx3cl1
  Complex (CHKR/CHK/ Galphai/q/ GDP/Gbetagamma) = complex of CHK, CHKR {active}, GDP, Galphai/q, Gbetagamma
Next: step 12

(12) Dissociation
Complex (CHKR/CHK/ Galphai/q/ GDP/Gbetagamma) + GTP => Gbetagamma + Complex (CHKR/CHK) {form 2} + Complex (Galphai/q/ GTP) + GDP
Compartment: cytoplasm
Where:
  Complex (CHKR/CHK) {form 2} = complex of CHK, CHKR {active}
  Complex (Galphai/q/ GTP) = complex of Galphai/q {active}, GTP
Next: step 34, step 35, step 40, step 45, step 41, step 46, step 13

(13) State transition
PI3K => PI3K {active}
Compartment: cytoplasm
Catalysed by: Ras {active} | Gbetagamma
Where:
  PI3K: family of Homo sapiens PIK3CB, PIK3CA, PIK3CG, PIK3CD; Bos taurus PIK3CA, PIK3CD, PIK3CB; Canis lupus familiaris PIK3CA, PIK3CG, PIK3CB; Dictyostelium discoideum pikC, pikA, pikB; Drosophila melanogaster Pi3K92E; Gallus gallus PIK3CA; Macaca mulatta PIK3CG, PIK3CD, PIK3CB, PIK3CA; Monodelphis domestica A0A5F8GWH0, PIK3CA; Mus musculus Pik3c2g, Pik3ca, Pik3cd, Pik3cg, Pik3cb; Ornithorhynchus anatinus PIK3CA, PIK3CB; Pan troglodytes PIK3CB, PIK3CG, PIK3CA; Rattus norvegicus Pik3ca, Pik3cd, Pik3cb, Pik3cg; Xenopus tropicalis pik3ca
Next: step 14, step 29

(14) State transition
PIP2 => PIP3
Compartment: cytoplasm
Catalysed by: PI3K {active}
Next: step 28, step 15, step 16, step 29

(15) State transition
PIP3 => PIP2
Compartment: cytoplasm
Catalysed by: SHIP | PTEN
Where:
  SHIP: family of Homo sapiens INPPL1; Bos taurus INPPL1; Canis lupus familiaris INPPL1; Macaca mulatta INPPL1; Mus musculus Inppl1; Rattus norvegicus Inppl1
  PTEN: family of Homo sapiens PTEN; Canis lupus familiaris PTEN; Gallus gallus PTEN; Macaca mulatta PTEN; Mus musculus Pten; Pan troglodytes PTEN; Rattus norvegicus Pten
Next: step 14, step 36

(16) State transition
GEF => GEF {active}
Compartment: cytoplasm
Catalysed by: PIP3
Where:
  GEF: family of Homo sapiens PREX1, VAV1; Bos taurus PREX1; Canis lupus familiaris VAV1; Macaca mulatta PREX1; Mus musculus Vav1, Prex1, Cyth2; Pan troglodytes CYTH2, VAV1; Rattus norvegicus Cyth2, Prex1
Next: step 20, step 21, step 17

(17) State transition
Rho => Rho {active}
Compartment: cytoplasm
Catalysed by: GEF {active}
Where:
  Rho: family of Homo sapiens RHOC, RHOA; Bos taurus RHOC, RHOA; Gallus gallus RHOC; Mus musculus Rhoa, Rhoc; Pan troglodytes RHOA, RHOC; Rattus norvegicus Rhoc
Next: step 18, step 23

(18) State transition
PKCzeta => PKCzeta {active}
Compartment: cytoplasm
Catalysed by: Rho {active}
Where:
  PKCzeta: family of Homo sapiens PRKCZ; Bos taurus PRKCZ; Canis lupus familiaris PRKCZ; Gallus gallus PRKCZ; Mus musculus Prkcz; Rattus norvegicus Prkcz
Next: step 30, step 19

(19) Heterodimer association
Integrin [cytoplasm] + EMC => Complex (Integrin/EMC) [cytoplasm]
Catalysed by: PKCzeta {active} [cytoplasm]
Where:
  Integrin: family of Homo sapiens ITGAL, ITGB7, ITGB1; Bos taurus ITGB1; Canis lupus familiaris ITGB1; Macaca mulatta ITGA9; Monodelphis domestica ITGB1; Mus musculus Itga9, Itgb1, Itgb2, Itgb7, Itgal, Itga4, Itgam; Pan troglodytes ITGB7, ITGB1, ITGA9; Rattus norvegicus Itga4, Itgb7, Itgb2, Itgb1, Itga9
  EMC: family of Homo sapiens COL6A2, COL14A1, VWF, COL12A1, COL6A3, COL6A1, COL20A1; Bos taurus COL6A1, COL14A1; Canis lupus familiaris VWF, COL14A1; Gallus gallus COL14A1, COL12A1, COL6A3, COL6A2, COL20A1; Macaca mulatta COL6A3, COL12A1, COL6A2, COL14A1, VWF; Monodelphis domestica COL12A1; Mus musculus Col6a2, Col12a1, Col6a1, Col6a6, Col14a1, Vwa2, Itga2; Pan troglodytes COL20A1, VWF, COL14A1, COL6A3, COL12A1; Rattus norvegicus Col6a1, Itga2, Col6a2
  Complex (Integrin/EMC) = complex of Integrin {active}, EMC

(20) State transition
Cdc42 => Cdc42 {active}
Compartment: cytoplasm
Catalysed by: GEF {active}
Where:
  Cdc42: family of Homo sapiens RAC1, RAC2, CDC42, RHOG; Anopheles gambiae Cdc42, 1281597; Aspergillus nidulans FGSC A4 ANIA_07487; Bos taurus RAC2, RHOG; Branchiostoma floridae LOC118430530, LOC118428683; Caenorhabditis briggsae A0AAE9DKT9, A0AAE8ZMX6; Caenorhabditis elegans rac-2, cdc-42, mig-2, ced-10; Candida albicans SC5314 CDC42; Canis lupus familiaris CDC42; Danio rerio cdc42, rac1a, rac3b, rac3a, rac1b; Dictyostelium discoideum rac1B, racB, rac1A, racA, rac1C; Dictyostelium purpureum rac1A, rac1B; Drosophila melanogaster Rac2, Mtl, Cdc42, Rac1; Entamoeba histolytica HM-1:IMSS RACA, RACG, EHI_197840; Eremothecium gossypii ATCC 10895 CDC42; Gallus gallus RAC1, CDC42; Ixodes scapularis LOC120837088; Macaca mulatta CDC42, RHOG, A0A5F8A3D7; Monodelphis domestica RHOG, CDC42, RAC3; Mus musculus Rac1, Rac2, Rhog, Cdc42; Pan troglodytes RHOG; Parastagonospora nodorum SN15 A0A7U2FFE9; Rattus norvegicus Rhog, Cdc42, Rac1, Rac2; Saccharomyces cerevisiae S288C CDC42; Schizosaccharomyces pombe 972h- cdc42; Sclerotinia sclerotiorum 1980 UF-70 SS1G_13726; Xenopus tropicalis cdc42, rac1
Next: step 22, step 26

(21) State transition
Rac => Rac {active}
Compartment: cytoplasm
Catalysed by: GEF {active}
Where:
  Rac: family of Homo sapiens RAC1; Mus musculus Rac1; Rattus norvegicus Rac1
Next: step 22, step 26

(22) State transition
PAK => PAK {active}
Compartment: cytoplasm
Catalysed by: Rac {active} | Cdc42 {active}
Where:
  PAK: family of Homo sapiens PAK2, PAK4, PAK3, PAK5, PAK1, PAK6; Bos taurus PAK1, PAK6, PAK4, PAK2, PAK5, PAK3; Caenorhabditis elegans pak-1; Canis lupus familiaris PAK1, PAK5, PAK2, PAK4; Drosophila melanogaster mbt; Gallus gallus PAK2, PAK3, PAK1; Macaca mulatta PAK1, PAK6, PAK4, PAK2, PAK5; Monodelphis domestica F7CU42, PAK3; Mus musculus Pak4, Pak3, Pak6, Pak1, Pak2, Pak5; Ornithorhynchus anatinus PAK3; Pan troglodytes PAK3, PAK6, PAK5, PAK2; Rattus norvegicus Pak1, Pak5, Pak6, Pak2, Pak3, Pak4; Xenopus tropicalis pak4, pak2
Next: step 27, step 23

(23) State transition
ROCK => ROCK {active}
Compartment: cytoplasm
Catalysed by: Rho {active}
Inhibited by: PAK {active}
Where:
  ROCK: family of Homo sapiens ROCK1; Macaca mulatta ROCK1; Monodelphis domestica A0A5F8H6U5; Mus musculus Rock1; Rattus norvegicus Rock1
Next: step 24

(24) State transition
MLCK => MLCK {active}
Compartment: cytoplasm
Catalysed by: ROCK {active}
Where:
  MLCK: family of Homo sapiens MYLK2, MYLK3, MYLK; Bos taurus MYLK; Caenorhabditis elegans mlck-1; Gallus gallus MYLK2, Mylk; Mus musculus Mylk2; Pan troglodytes MYLK3, MYLK2, MYLK; Rattus norvegicus Mylk2
Next: step 25

(25) State transition
Myosin => Myosin {active}
Compartment: cytoplasm
Catalysed by: MLCK {active}
Where:
  Myosin: family of Homo sapiens MYH2, MYH14, MYH11, MYH13, MYH9, MYH8, MYH7, MYH1, MYH3, MYH4, MYH10, MYO3B, MYH6, MYH7B, MYO3A; Bos taurus MYH2, MYH6, MYH11, MYH10, MYH7, MYH4, MYH14, MYH7B, MYH8, MYH3, MYH1, MYH13, MYH9; Canis lupus familiaris MYH8, MYH1, MYH7B, MYH3, MYH11, MYH14, MYH9, MYH10, MYH4; Danio rerio myh10, myha, myhz2, myhz1.3, myhz1.1, myhz1.2, myhb, myo3a, myhc4; Drosophila melanogaster ninaC, zip; Gallus gallus MYH10, MYH11, MYH15, MYH1B; Macaca mulatta MYH4, MYO3A, MYH13, MYH11, MYO3B, MYH3; Monodelphis domestica MYH11, A0A5F8GKN4, MYH7, MYH4; Mus musculus Myh9, Myh3, Myh8, Myo3a, Myh1, Myh11, Myh13, Myh10, Myh2, Myh7b, Myh14, Myh7, Myh6, Myh4; Ornithorhynchus anatinus MYH9, MYH11; Pan troglodytes MYH1, MYH9, MYH10, MYH7B, MYO3B, MYH14, MYH4, MYH13, MYH8, MYH11, MYH2, MYO3A; Rattus norvegicus Myh4, Myh10, Myh7, Myh14, Myh9, Myh6, Myo3a, Myh7b

(26) State transition
Arp2/3 => Arp2/3 {active}
Compartment: cytoplasm
Catalysed by: Cdc42 {active} | Rac {active}
Where:
  Arp2/3: family of Homo sapiens ARPC2, ARPC1A, ARPC3, ARPC5L, ARPC1B, ARPC4, ARPC5; Anopheles gambiae 1279875, 1281871, 1281462; Arabidopsis thaliana ARPC1B, ARPC1A, ARPC3; Bos taurus ARPC5, ARPC4, ARPC1A, ARPC3, ARPC5L, ARPC2, ARPC1B; Branchiostoma floridae LOC118415724; Caenorhabditis briggsae A0AAE9JCC4, A0AAE9JB91, A0AAE9E104, A0AAE9D8T2; Caenorhabditis elegans arx-7, C46H11.3, arx-5, arx-6, arx-3; Canis lupus familiaris ARPC5L, ARPC4, ARPC1B, A0A8I3N5B8; Danio rerio arpc1a, arpc5b; Dictyostelium discoideum arcA, arcE, arcD, arcC, arcB; Dictyostelium purpureum DICPUDRAFT_85721; Drosophila melanogaster Arpc2, Arpc4, Arpc3B, Arpc5, Arpc1; Gallus gallus RCJMB04_17n4; Macaca mulatta ARPC3; Monodelphis domestica LOC103104271, F6X9N6, ARPC5L, F6U132, ARPC4; Mus musculus Arpc4, Arpc3, Arpc2, Arpc5l, Arpc1a, Arpc5, Arpc1b; Nematostella vectensis NEMVEDRAFT_v1g236559; Neurospora crassa OR74A NCU03438; Ornithorhynchus anatinus ARPC3, ARPC1A; Pan troglodytes ARPC4, ARPC5, ARPC3, ARPC2, ARPC5L, ARPC1A, ARPC1B; Rattus norvegicus Arpc3, Arpc1b, Arpc4, Arpc5l, Arpc5, Arpc2; Saccharomyces cerevisiae S288C ARC15, ARC35, ARC19, ARC18, ARC40; Schizosaccharomyces pombe 972h- arc2, arc4, arc1, arc5, arc3; Xenopus tropicalis arpc2
Next: step 27

(27) State transition
F-actin => F-actin {active}
Compartment: cytoplasm
Catalysed by: PAK {active} | Arp2/3 {active}
Where:
  F-actin: family of Homo sapiens ACTC1, ACTBL2, ACTB, ACTA2, ACTG1, ACTA1, ACTG2; Anopheles gambiae 1281498, Act5C; Arabidopsis thaliana ACT7, ACT4, ACT9, ACT2, ACT12, ACT5; Aspergillus nidulans FGSC A4 acnA; Bos taurus ACTA2, ACTA1, ACTB, ACTG2, ACTC1, ACTG1; Branchiostoma floridae LOC118412592, LOC118429849, LOC118424557, LOC118429846, LOC118430578, LOC118429845, LOC118428830, LOC118429843, LOC118430581, LOC118428931, LOC118411412, LOC118429847, LOC118404043, LOC118429848, LOC118428935; Caenorhabditis briggsae A0AAE9EZP3; Caenorhabditis elegans act-1, act-4, act-2, act-5, act-3; Canis lupus familiaris ACTB; Chlamydomonas reinhardtii CHLRE_03g176833v5, CHLRE_13g603700v5; Ciona intestinalis LOC100185123, LOC100176797, F6SCP4; Cryptococcus deneoformans JEC21 CNA04650; Danio rerio acta1a, acta2, acta1b, actc2, actb1, actb2, F1RCB6, actc1b; Dictyostelium discoideum act10, act18, act1, act22, act3, act23; Dictyostelium purpureum DICPUDRAFT_46519, DICPUDRAFT_90232, DICPUDRAFT_48914; Drosophila melanogaster Act57B, Act42A, Arp53D, Act79B, Act5C, Act88F, Act87E; Entamoeba histolytica HM-1:IMSS EHI_107290; Eremothecium gossypii ATCC 10895 ACT1; Gallus gallus ACTA2, ACTC1, ACTB, ACTG1L, ACTG2, ACTA1, ACTG1; Giardia lamblia ATCC 50803 GL50803_0040817; Leishmania major ACT; Macaca mulatta ACTB, ACTC1, ACTG1, ACTG2; Monodelphis domestica LOC130456557, ACTC1, LOC100016601, ACTG1, LOC100020439, ACTG2, LOC103092677, ACTBL2, LOC100029767; Monosiga brevicollis MONBRDRAFT_37852; Mus musculus Actg2, Actbl2, Acta1, Actb, Actc1, Acta2, Actg1; Mycosarcoma maydis UMAG_11232; Nematostella vectensis NEMVEDRAFT_v1g242065, NEMVEDRAFT_v1g169611, NEMVEDRAFT_v1g234494, NEMVEDRAFT_v1g210933, NEMVEDRAFT_v1g188243; Neurospora crassa OR74A act; Ornithorhynchus anatinus LOC100092493, LOC100073534, ACTB, ACTG2; Oryza sativa Japonica Group ACT2, ACT3, A0A0P0XZ28, Os05g0106600, ACT7, ACT1, Os05g0438800, Os12g0163700; Pan troglodytes ACTBL2, ACTC1, ACTA1, ACTB; Parastagonospora nodorum SN15 A0A7U2I1Q5; Physcomitrium patens LOC112289521, LOC112281251, LOC112280574, LOC112287653, LOC112289636, LOC112281618; Plasmodium falciparum 3D7 ACT1, ACT2; Pristionchus pacificus WBGene00098673, WBGene00275837; Puccinia graminis f. sp. tritici CRL 75-36-700-3 PGTG_05488; Rattus norvegicus Actc1, Actbl2, Actb, Acta1, Actg1, Actg2; Saccharomyces cerevisiae S288C ACT1; Schizosaccharomyces pombe 972h- act1; Sclerotinia sclerotiorum 1980 UF-70 SS1G_08733; Strongylocentrotus purpuratus CYIIIB, LOC592912, LOC581500, LOC581650, CYIIIA; Trichomonas vaginalis G3 TVAG_054030, TVAG_512800, TVAG_090470, A0A8U0WPZ0; Trichoplax adhaerens TRIADDRAFT_63375, TRIADDRAFT_35956, TRIADDRAFT_49626, TRIADDRAFT_56111; Trypanosoma brucei brucei TREU927 Tb09.211.0620; Xenopus tropicalis acta2, actb, acta4, actc1, MGC75582, actg1; Yarrowia lipolytica CLIB122 ACT1

(28) State transition
PDK1 => PDK1 {active}
Compartment: cytoplasm
Catalysed by: PIP3
Where:
  PDK1: family of Homo sapiens PDPK1; Gallus gallus PDPK1; Mus musculus Pdpk1; Pan troglodytes PDPK1; Rattus norvegicus Pdpk1
Next: step 29

(29) State transition
AKT => AKT {active}
Compartment: cytoplasm
Catalysed by: PDK1 {active} | PI3K {active} | PIP3
Where:
  AKT: family of Homo sapiens AKT3, AKT2, AKT1; Anopheles gambiae 1269396; Bos taurus AKT1, AKT2, AKT3; Caenorhabditis elegans akt-1, akt-2; Canis lupus familiaris AKT3; Danio rerio akt2, akt3b; Drosophila melanogaster Akt; Gallus gallus AKT1; Macaca mulatta AKT1, AKT3; Monodelphis domestica AKT3, AKT1; Mus musculus Akt2, Akt1, Akt3; Pan troglodytes AKT3, AKT2; Rattus norvegicus Akt2, Akt1
Next: step 30

(30) State transition
IKK => IKK {active}
Compartment: cytoplasm
Catalysed by: AKT {active} | PKCzeta {active}
Where:
  IKK: family of Homo sapiens CHUK, IKBKB; Bos taurus CHUK, IKBKB; Canis lupus familiaris CHUK, IKBKB; Macaca mulatta CHUK, IKBKB; Mus musculus Ikbkb, Chuk, Ikbke; Pan troglodytes CHUK, IKBKB; Rattus norvegicus Ikbke, Ikbkb, Chuk
Next: step 31

(31) State transition
IkappaB => IkappaB
Compartment: cytoplasm
Catalysed by: IKK {active}
Where:
  IkappaB: family of Mus musculus Nfkbia; Rattus norvegicus Nfkbia
Next: step 32

(32) State transition
IkappaB => IkappaB
Compartment: cytoplasm
Next: step 33

(33) State transition
IkappaB => (degraded)
Compartment: cytoplasm

(34) Unknown transition
Complex (Galphai/q/ GTP) => Complex (Galphaq/GTP)
Compartment: cytoplasm
Inhibited by: RGS
Where:
  Complex (Galphaq/GTP) = complex of GTP, Galphaq {active}
  Galphaq: family of Homo sapiens GNA14, GNA15, GNA11, GNAQ; Bos taurus GNAQ, GNA15, GNA11, GNA14; Danio rerio gna11b, gnaq; Gallus gallus RCJMB04_23b22; Macaca mulatta GNA11, GNA14; Monodelphis domestica LOC100011567, LOC100011605, GNA11; Mus musculus Gna11, Gna14, Gna15, Gnaq; Pan troglodytes GNAQ, GNA14; Rattus norvegicus Gna15, Gna11, Gna14
  RGS: family of Homo sapiens RGS4, RGS13; Macaca mulatta RGS13; Monodelphis domestica RGS17; Mus musculus Rgs17, Rgs18, Rgs14, Rgs1; Pan troglodytes RGS13; Rattus norvegicus Rgs4, Rgs14, Rgs18, Rgs17
Next: step 35

(35) State transition
PLCbetagamma => PLCbetagamma {active}
Compartment: cytoplasm
Catalysed by: Ras {active} | Complex (Galphaq/GTP) | Gbetagamma
Where:
  PLCbetagamma: family of Homo sapiens PLCL1, PLCB2, PLCB1, PLCB3, PLCG1, PLCB4, PLCG2, PLCE1, PLCZ1, PLCD1, PLCD4; Anopheles gambiae AGAP001936, AGAP009115; Arabidopsis thaliana PLC7, PLC3, PLC2, PLC4, PLC1; Bos taurus PLCG2, PLCL2, PLCL1, PLCB1, PLCD1, PLCG1; Caenorhabditis briggsae A0AAE9EP99, A0AAE9J6A1; Caenorhabditis elegans egl-8, plc-3, plc-2, plc-4, plc-1; Canis lupus familiaris PLCB4, PLCB2, PLCB1, PLCL2, PLCB3, PLCG2, PLCL1, PLCG1; Dictyostelium discoideum plc; Drosophila melanogaster Plc21C, norpA, sl; Gallus gallus PLCL2, PLCB4; Macaca mulatta PLCL1, PLCB4, PLCG1, PLCG2, PLCB3, PLCB2, PLCD3, PLCZ1, PLCB1, PLCD1, PLCD4; Monodelphis domestica PLCG1, PLCB1, PLCG2, A0A5F8GMA6, F6ZC55, F7E2P1; Mus musculus Plcb4, Plcb2, Plcl2, Plcb1, Plcl1, Plce1, Plcd1, Plcb3, Plcd4, Plcg1, Plch1, Plcg2; Ornithorhynchus anatinus PLCL2, PLCB1; Oryza sativa Japonica Group Os07g0694000; Pan troglodytes PLCL1, PLCB2, PLCD1, PLCB3, PLCB4, PLCG1, PLCE1, PLCZ1, PLCB1, PLCG2, PLCD4; Rattus norvegicus Plcl1, Plcb1, Plcl2, Plce1, Plcg1, Plcb3, Plcb4, Plcb2, Plcd1, Plcd4; Saccharomyces cerevisiae S288C PLC1; Schizosaccharomyces pombe 972h- plc1
Next: step 36

(36) State transition
PIP2 => IP3 + DAG
Compartment: cytoplasm
Catalysed by: PLCbetagamma {active}
Next: step 37, step 39

(37) State transition
IP3R => IP3R {active}
Compartment: endoplasmic reticulum
Regulated by: IP3 [cytoplasm]
Where:
  IP3R: family of Homo sapiens ITPR2, ITPR1, ITPR3; Bos taurus ITPR1, ITPR2, ITPR3; Canis lupus familiaris ITPR3; Gallus gallus ITPR1, ITPR2; Macaca mulatta ITPR1, ITPR2; Monodelphis domestica F6VQP7, ITPR2, A0A5F8H1Y0; Mus musculus Itpr3, Itpr2, Itpr1; Pan troglodytes ITPR2, ITPR1, ITPR3; Rattus norvegicus Itpr2, Itpr3, Itpr1; Xenopus tropicalis itpr1
Next: step 38

(38) Transport
Ca2+ [endoplasmic reticulum] => Ca2+ [cytoplasm]
Positive regulators: IP3R {active} [endoplasmic reticulum]

(39) State transition
PKC => PKC {active}
Compartment: cytoplasm
Catalysed by: DAG | Ca2+
Where:
  PKC: family of Homo sapiens PRKCE, PRKCB, PRKCZ; Bos taurus PRKCB, PRKCZ, PRKCE; Canis lupus familiaris PRKCZ; Gallus gallus PRKCZ; Macaca mulatta PRKCB, PRKCE; Monodelphis domestica A0A5F8GDI8; Mus musculus Prkcz, Prkce, Prkcb; Pan troglodytes PRKCB, PRKCE; Rattus norvegicus Prkcz; Xenopus tropicalis prkcb

(40) Unknown transition
Complex (Galphai/q/ GTP) => Complex (Galphai/GTP)
Compartment: cytoplasm
Inhibited by: RGS
Where:
  Complex (Galphai/GTP) = complex of Galphai {active}, GTP
  Galphai: family of Homo sapiens GNAI2, GNAI3, GNAI1, GNAO1; Aspergillus nidulans FGSC A4 fadA; Bos taurus GNAI1; Danio rerio gnai1, gnaia, gnai3; Gallus gallus GNAI1; Macaca mulatta GNAI2, GNAI3, GNAO1; Monodelphis domestica GNAI1; Mus musculus Gnai2, Gnai1, Gnao1, Gnai3; Neurospora crassa OR74A gna-1; Pan troglodytes GNAI2, GNAI3, GNAO1; Parastagonospora nodorum SN15 A0A7U2FDK0; Rattus norvegicus Gnai2, Gnai3, Gnao1, Gnai1; Sclerotinia sclerotiorum 1980 UF-70 SS1G_12343
Next: step 45, step 44, step 41

(41) State transition
AC => AC {active}
Compartment: cytoplasm
Catalysed by: Gbetagamma
Inhibited by: Complex (Galphai/GTP)
Where:
  AC: family of Homo sapiens ADCY2, ADCY6, ADCY5; Bos taurus ADCY6, ADCY5, ADCY2; Canis lupus familiaris ADCY6; Macaca mulatta ADCY6, ADCY2; Monodelphis domestica ADCY2; Mus musculus Adcy2, Adcy5, Adcy6; Ornithorhynchus anatinus ADCY2; Rattus norvegicus Adcy2, Adcy6, Adcy5
Next: step 42

(42) State transition
ATP => cAMP
Compartment: cytoplasm
Catalysed by: AC {active}
Next: step 43

(43) State transition
PKA => PKA {active}
Compartment: cytoplasm
Positive regulators: cAMP
Where:
  PKA: family of Homo sapiens PRKACA, PRKACG, PRKX, PRKACB; Anopheles gambiae AGAP001384, AGAP008039; Aspergillus nidulans FGSC A4 pkaA; Bos taurus PRKACA, PRKACB; Caenorhabditis elegans F47F2.1; Canis lupus familiaris PRKACA; Cryptococcus deneoformans JEC21 CNA03840; Danio rerio prkacab, prkacbb; Dictyostelium discoideum pkaC; Drosophila melanogaster Pka-C1; Leishmania major PKAC1; Macaca mulatta PRKX, PRKACG, PRKACB, PRKACA; Monodelphis domestica PRKACA; Mus musculus Prkx, Prkaca, Prkacb; Mycosarcoma maydis UMAG_04456; Neurospora crassa OR74A pkac-1; Pan troglodytes PRKACB, PRKY, PRKACA, PRKACG; Plasmodium falciparum 3D7 PF3D7_0934800; Rattus norvegicus Prkx, Prkaca, Prkacb; Saccharomyces cerevisiae S288C TPK3, TPK1, TPK2; Schizosaccharomyces pombe 972h- pka1; Trypanosoma brucei brucei TREU927 Tb10.389.0490

(44) State transition
SrcPTK => SrcPTK {active}
Compartment: cytoplasm
Catalysed by: Complex (Galphai/GTP)
Next: Cell Adhesion Cell Shape Change Chemotaxis Degranulation

(45) State transition
PYK2 => PYK2 {active}
Compartment: cytoplasm
Catalysed by: Gbetagamma | Complex (Galphai/GTP)
Positive regulators: Ca2+
Where:
  PYK2: family of Homo sapiens PTK2B; Bos taurus PTK2B; Canis lupus familiaris PTK2B; Macaca mulatta PTK2B; Monodelphis domestica F6Z395; Mus musculus Ptk2b; Pan troglodytes PTK2B; Rattus norvegicus Ptk2b

(46) State transition
Complex (CHKR/CHK) {form 2} => Complex (CHKR/CHK) {form 1}
Compartment: cytoplasm
Positive regulators: Arrestin | GPRK
Where:
  Complex (CHKR/CHK) {form 1} = complex of CHKR, CHK
  GPRK: family of Homo sapiens GRK6; Bos taurus GRK6; Canis lupus familiaris GRK6; Drosophila melanogaster Gprk2; Macaca mulatta GRK6; Mus musculus Grk6, Grk2; Rattus norvegicus Grk6

(47) Heterodimer association
Cytokine receptor [cytoplasm] + INFgamma => Complex (Cytokine receptor/INFgamma) [cytoplasm]
Where:
  INFgamma: family of Homo sapiens IFNG; Bos taurus IFNG; Canis lupus familiaris IFNG; Gallus gallus IFNG; Macaca mulatta IFNG; Mus musculus Ifng, Il18; Rattus norvegicus Ifng
  Complex (Cytokine receptor/INFgamma) = complex of INFgamma, 2 Cytokine receptor {active}
  Cytokine receptor {active} (as a complex) = complex of Cytokine receptor {active}
Next: step 48

(48) Heterodimer association
JAK {active} + Complex (Cytokine receptor/INFgamma) => Complex (Cytokine receptor/JAK/ JAK/INFgamma)
Compartment: cytoplasm
Where:
  Complex (Cytokine receptor/JAK/ JAK/INFgamma) = complex of 2 Cytokine receptor {active}, 2 JAK {active}, INFgamma
Next: step 49

(49) Heterodimer association
Complex (Cytokine receptor/JAK/ JAK/INFgamma) + STAT => Complex (Cytokine receptor/JAK/ JAK/STAT/ INFgamma)
Compartment: cytoplasm
Where:
  Complex (Cytokine receptor/JAK/ JAK/STAT/ INFgamma) = complex of STAT {active}, INFgamma, 2 Cytokine receptor {active}, 2 JAK {active}
Next: step 50

(50) Dissociation
Complex (Cytokine receptor/JAK/ JAK/STAT/ INFgamma) => Complex (Cytokine receptor/JAK/ JAK/INFgamma) + 2 STAT {active}
Compartment: cytoplasm
Next: step 51, step 49

(51) Transport
2 STAT {active} [cytoplasm] => 2 STAT {active} [nucleus]
Next: step 52

(52) Transcription
Product: pro-inflammatory genes (RNA)
Template: Pro-inflammatory genes
Compartment: nucleus
Positive regulators: STAT {active}

(53) State transition
CaMK => CaMK {active}
Compartment: cytoplasm
Positive regulators: Ca2+
Where:
  CaMK: family of Homo sapiens CAMK2D, CAMK2A, CASK; Bos taurus CAMK2B, CASK, CAMK2A, CAMK2D; Caenorhabditis elegans unc-43; Danio rerio camk2d1; Drosophila melanogaster CaMKII, CASK; Gallus gallus CAMK2A, CAMK2D; Macaca mulatta CAMK2G, CAMK2D, CASK; Mus musculus Camk2g, Camk2b, Cask, Camk2d, Camk2a; Ornithorhynchus anatinus CASK; Pan troglodytes CAMK2D, CASK, CAMK2A; Rattus norvegicus Camk2g, Cask
Next: step 54

(54) State transition
NFAT => NFAT {active}
Compartment: nucleus
Catalysed by: CaMK {active} [cytoplasm]
Where:
  NFAT: family of Homo sapiens NFATC4, NFAT5, NFATC3, NFATC1, NFATC2; Bos taurus NFATC2, NFATC3; Macaca mulatta NFATC3, NFAT5, NFATC2, NFATC1, NFATC4; Mus musculus Nfatc3, Nfatc4; Pan troglodytes NFATC4, NFAT5, NFATC2, NFATC3; Rattus norvegicus Nfatc4, Nfat5, Nfatc3, Nfatc2
Next: step 56

(55) Transport
NFkappaB {active} [cytoplasm] => NFkappaB {active} [nucleus]
Where:
  NFkappaB: family of Homo sapiens NFKB2, RELB, RELA; Bos taurus RELA; Canis lupus familiaris RELB, RELA; Macaca mulatta LOC714689, RELA, RELB; Mus musculus Nfkbie, Nfkb1, Nfkb2, Bcl3, Nfkbia, Rel, Relb, Rela; Pan troglodytes RELA, RELB; Rattus norvegicus Nfkb2, Bcl3, Nfkb1, Nfkbia, Nfkbie, Rela
Next: step 56

(56) Transcription
Product: pro-inflammatory anti-apoptotic genes (RNA)
Template: Pro-inflammatory anti-apoptotic genes
Compartment: nucleus
Positive regulators: NFAT {active} | NFkappaB {active}
Next: Secretion of New Cytokines and Chemokines

(57) State transition
Plasma membrane phospholipid => Arachidonic acid
Compartment: cytoplasm
Catalysed by: PLA2
Where:
  PLA2: family of Homo sapiens PLA2G4A; Bos taurus PLA2G4A; Canis lupus familiaris PLA2G4A; Danio rerio pla2g4aa; Gallus gallus PLA2G4A; Macaca mulatta PLA2G4A, PLA2G4B; Monodelphis domestica F7CBU9; Mus musculus Pla2g4a; Ornithorhynchus anatinus PLA2G4A; Pan troglodytes PLA2G4A; Rattus norvegicus Pla2g4a
Next: step 58, step 59

(58) State transition
Arachidonic acid [cytoplasm] => Leukotriene
Catalysed by: Lipoxygenase [cytoplasm]
Where:
  Lipoxygenase: family of Homo sapiens ALOX15, ALOX12, ALOX5AP; Bos taurus ALOX5AP, ALOX15; Macaca mulatta ALOX12, ALOX15, ALOX5AP; Mus musculus Alox12, Alox12e, Ltc4s, Alox5ap, Alox15; Pan troglodytes ALOX12, ALOX5AP, ALOX15; Rattus norvegicus Alox12, Alox5ap, Alox15, Ltc4s, Alox12e

(59) State transition
Arachidonic acid [cytoplasm] => Prostaglandin
Catalysed by: Cyclooxygenase [cytoplasm]
Where:
  Cyclooxygenase: family of Homo sapiens PTGS1, PTGS2; Canis lupus familiaris PTGS2; Mus musculus Ptgs2, Ptgs1; Pan troglodytes PTGS1; Rattus norvegicus Ptgs2, Ptgs1

(60) Heterodimer association
NFkappaB {active} + IkappaB => Complex (NFkappaB/IkappaB)
Compartment: cytoplasm
Where:
  Complex (NFkappaB/IkappaB) = complex of NFkappaB {active}, IkappaB

Genes (197): ACTA1, ACTA2, ACTB, ACTBL2, ACTC1, ACTG1, ACTG2, ADCY2, ADCY5, ADCY6, AKT1, AKT2, AKT3, ALOX12, ALOX15, ALOX5AP, ARAF, ARPC1A, ARPC1B, ARPC2, ARPC3, ARPC4, ARPC5, ARPC5L, C5AR1, CAMK2A, CAMK2D, CASK, CCL11, CCL13, CCL18, CCL2, CCL20, CCL21, CCL22, CCL26, CCL27, CCL3, CCL3L1, CCL4, CCL4L1, CCL5, CCL7, CCL8, CCR1, CCR10, CCR2, CCR3, CCR4, CCR5, CCR6, CCR7, CCR8, CCR9, CCRL2, CDC42, CHUK, COL12A1, COL14A1, COL20A1, COL6A1, COL6A2, COL6A3, CX3CL1, CX3CR1, CXCL10, CXCL8, CXCR1, CXCR2, CXCR3, CXCR4, CXCR5, CXCR6, FPR1, FPR3, GNA11, GNA14, GNA15, GNAI1, GNAI2, GNAI3, GNAO1, GNAQ, GNB3, GNG10, GNG12, GNG2, GNG3, GNG4, GNG5, GNG7, GNG8, GRAP, GRK6, IFNAR1, IFNG, IKBKB, IL2, INPPL1, ITGAL, ITGB1, ITGB7, ITPR1, ITPR2, ITPR3, JAK2, JUN, JUNB, JUND, KRAS, LTB4R2, MAPK1, MAPK3, MYH1, MYH10, MYH11, MYH13, MYH14, MYH2, MYH3, MYH4, MYH6, MYH7, MYH7B, MYH8, MYH9, MYLK, MYLK2, MYLK3, MYO3A, MYO3B, NFAT5, NFATC1, NFATC2, NFATC3, NFATC4, NFKB2, NRAS, PAK1, PAK2, PAK3, PAK4, PAK5, PAK6, PDPK1, PF4, PF4V1, PIK3CA, PIK3CB, PIK3CD, PIK3CG, PLA2G4A, PLCB1, PLCB2, PLCB3, PLCB4, PLCD1, PLCD4, PLCE1, PLCG1, PLCG2, PLCL1, PLCZ1, PREX1, PRKACA, PRKACB, PRKACG, PRKCB, PRKCE, PRKCZ, PRKX, PTEN, PTGS1, PTGS2, PTK2B, RAC1, RAC2, RAF1, RELA, RELB, RGS13, RGS4, RHOA, RHOC, RHOG, ROCK1, RRAS, SHC1, SOCS4, SOCS5, SOCS6, SOCS7, SOS1, STAT3, VAV1, VWF, XCR1